G protein beta-gamma dimer (GNB2, GNGT2)
Homo sapiens, CORUM

Synonyms: GNGT2-GNB2 complex
Functions: signal transduction; regulation of G protein-coupled receptor signaling pathway
Cell line: HEK 293T cells
Purification: affinity chromatography technology
Reference: PMID 19376773

Subunits (2):
- GNGT2 (G protein subunit gamma transducin 2): Guanine nucleotide-binding protein G(I)/G(S)/G(O) subunit gamma-T2
- GNB2 (G protein subunit beta 2): Guanine nucleotide-binding protein G(I)/G(S)/G(T) subunit beta-2
